One subsystem of iJN1463, a genome-scale metabolic model of Pseudomonas putida KT2440: 3 reactions and 3 genes.

1. 4 hydroxyproline epimerase
   Trans 4 Hydroxy L proline <-> Cis 4 Hydroxy D proline  (cytosol)
   Genes: prpA

2. Cis 4 hydroxy D proline oxidase
   Cis 4 Hydroxy D proline + 2 Ferricytochrome c -> 1 pyrroline 4 hydroxy 2 carboxylate + 2 Ferrocytochrome c + H+  (cytosol)
   Genes: PP_1255

3. 1 Pyrroline 4 hydroxy 2 carboxylate aminohydrolase  decyclizing
   1 pyrroline 4 hydroxy 2 carboxylate + H2O + H+ -> 2 5 Dioxopentanoate + Ammonium  (cytosol)
   Genes: PP_1257

Genes: PP_1257, PP_1255, prpA

Subsystem: Alternate Carbon and Nitrogen source, Hydroxy proline metabolism